Organism: Drosophila pseudoobscura pseudoobscura (Fruit fly)

Member: Tryptophan 2,3-dioxygenase, gene v, UniProt Q29I03, EC 1.13.11.11
  L-tryptophan + O2 = N-formyl-L-kynurenine [RHEA:24536]
  Cofactors: heme
  Evidence for the pathway: by sequence model

Pathway: ommochrome biosynthesis (pigment biosynthesis) in Drosophila pseudoobscura pseudoobscura (Fruit fly).
